CCDC47 (coiled-coil domain containing 47)
Signalling relations curated in SPIKE. Organism: Homo sapiens.

Interacts with: MAGEA6 (Y2H) [PMID 17145710, 17353931]; TMBIM4 (Y2H) [PMID 17145710, 17353931]; TOM1L1 (Y2H) [PMID 16169070, 17145710]; RPL7A (Y2H) [PMID 16169070, 17145710]; ARF6 (Y2H) [PMID 17145710]; PHLDA3 (Y2H) [PMID 17145710, 17353931]; GSTK1 (Y2H) [PMID 17145710, 17353931]